Caption: Metabolic mechanisms of (A) HLB-tolerant and (B) HLB-sensitive citrus hosts and physiological consequences. Red arrows represent the relative upregulation of metabolic responses or functional activities. Blue arrows represent the relative downregulation of these features. The dotted line indicates the metabolic pathway that needs to be further confirmed.
Paper: Metabolomic Analysis Provides New Insight Into Tolerance of Huanglongbing in Citrus. Joon Hyuk Suh, et al. Front Plant Sci. 2021;12:710598. PMC8371912, F5
Pathway figure: Metabolomic Analysis Provides New Insight Into Tolerance of Huanglongbing in Citrus
